Vmn1r47 (MGI:MGI:2148509)
Organism: Mus musculus
Type: Gene Ontology causal activity model

Annotated activities:
- Vmn1r47 acts causally upstream of or within sensory perception of chemical stimulus [PMID 11116090]
- Vmn1r47 has signaling receptor activity [PMID 11116090]